Graphical representation of glutamine/2-HG pathway and therapeutics options in renal cancer based on Shelar et al
Translating L-2-HG to kidney cancer at the bench and bedside. Omran Abu Aboud, et al. Ann Transl Med. 2018 Dec;6(Suppl 2):S103. PMC6330595, F1

Graphical representation of glutamine/2-HG pathway and therapeutics options in renal cancer based on Shelar et al. Glutamine is the source of 2-HG. Glutamine is metabolized to α-ketoglutarate (α-KG) with glutaminase-1 (GLS-1). IDH1 or 2 (IDH1/2) are involving in metabolizing α-KG to D-2-HG and malate dehydrogenase (MDH) or lactate dehydrogenase 1 (LDH1) will metabolize α-KG to L-2-HG. D-2-HG dehydrogenase (D2HGDH) and L-2HG dehydrogenase (L2HGDH) convert D-2-HG and L-2-HG to α-KG. A decrease in L2HGDH results in accumulation of the oncometabolite L-2-HG. In turn high L-2-HG inhibits activity of histone lysine demethylase 6A (KDM6A) to promote H3K27 trimethylation (H3K27Me3) in RCC cells. The glutaminase-1 (GLS-1) inhibitor CB-839 and MDH inhibitor (derivative of benzylpaullones) can be potential therapeutic targets for RCC. RCC, renal cell carcinoma.

Automatic matches of the figure's words to Homo sapiens gene names (unchecked): IDH1, IDH2, D2HGDH, L2HGDH, KDM6A
